Bacillus subtilis 168: enzymatic reactions outside pathways, EC 6.3

Source: BsubCyc

Reactions:
- a folylpolyglutamate(n) + L-glutamate + ATP <=> a folylpolyglutamate(n) + phosphate + ADP (EC 6.3.2.17; RXN-3742)
   enzyme: folyl-polyglutamate synthase, encoded by folC (BSU28080)
- undecaprenyldiphospho-N-acetyl-(N-acetylglucosaminyl)muramoyl-L-alanyl-γ-D-glutamyl-L-lysyl-D-alanyl-D-alanine + D-aspartate + ATP => H+ + Und-PP-[β-D-GlcNAc-(1→4)]-MurNAc-L-Ala-γ-D-Glu-(6-N-β-D-Asp)-L-Lys-D-Ala-D-Ala + ADP + phosphate (EC 6.3.1.12; 6.3.1.12-RXN)
   enzyme: D-Aspartate ligase, encoded by aslA (BSU39900)
- O-ureidohomoserine + L-aspartate + ATP => H+ + canavaninosuccinate + AMP + diphosphate (EC 6.3.4.5; RXN-10)
   enzyme: argininosuccinate synthase, encoded by argG (BSU29450)
- tetrahydrofolate + L-glutamate + ATP <=> H+ + tetrahydrofolate-L-glutamate + ADP + phosphate (EC 6.3.2.17; RXN-6102)
   enzyme: folyl-polyglutamate synthase, encoded by folC (BSU28080)
- ATP + 2 L-amino acid => ADP + phosphate + a dipeptide + H+ (EC 6.3.2.28; 6.3.2.28-RXN)
   enzyme: alanine-anticapsin ligase, encoded by bacD (BSU37710)
- a cytidine34 in tRNAIle2 + L-lysine + ATP => a lysidine34 in tRNAIle2 + AMP + diphosphate + 2 H+ (EC 6.3.4.19; RXN-1961)
   enzyme: tRNAile lysidine synthetase, encoded by tilS (BSU00670)
